Phosphatidylethanolamine Biosynthesis in Acetobacter fabarum
Subsystem of Ankrah2021 - Genome scale metabolic model of Drosophila gut microbe Acetobacter fabarum (BioModels MODEL2002040002), a genome-scale metabolic model of Acetobacter fabarum. It holds 14 reactions and 2 genes.

1. Phosphatidylserine syntase (n-C12:0) (PSSA120), EC 2.7.8.8
   CDP-1,2-didodecanoylglycerol + L-Serine -> CMP + H+ + phosphatidylserine (didodecanoyl, n-C12:0)  (cytoplasm)
   Genes: HK20_10370

2. Phosphatidylserine decarboxylase (n-C12:0) (PSD120), EC 4.1.1.65
   H+ + phosphatidylserine (didodecanoyl, n-C12:0) -> CO2 + phosphatidylethanolamine (didodecanoyl, n-C12:0)  (cytoplasm)
   Genes: HK20_10375

3. Phosphatidylserine syntase (n-C14:0) (PSSA140), EC 2.7.8.8
   CDP-1,2-ditetradecanoylglycerol + L-Serine -> CMP + H+ + phosphatidylserine (ditetradecanoyl, n-C14:0)  (cytoplasm)
   Genes: HK20_10370

4. Phosphatidylserine decarboxylase (n-C14:0) (PSD140), EC 4.1.1.65
   H+ + phosphatidylserine (ditetradecanoyl, n-C14:0) -> CO2 + phosphatidylethanolamine (ditetradecanoyl, n-C14:0)  (cytoplasm)
   Genes: HK20_10375

5. Phosphatidylserine syntase (n-C14:1) (PSSA141), EC 2.7.8.8
   CDP-1,2-ditetradec-7-enoylglycerol + L-Serine -> CMP + H+ + phosphatidylserine (ditetradec-7-enoyl, n-C14:1)  (cytoplasm)
   Genes: HK20_10370

6. Phosphatidylserine decarboxylase (n-C14:1) (PSD141), EC 4.1.1.65
   H+ + phosphatidylserine (ditetradec-7-enoyl, n-C14:1) -> CO2 + phosphatidylethanolamine (ditetradec-7-enoyl, n-C14:1)  (cytoplasm)
   Genes: HK20_10375

7. Phosphatidylserine syntase (n-C16:0) (PSSA160), EC 2.7.8.8
   CDP-1,2-dihexadecanoylglycerol + L-Serine -> CMP + H+ + phosphatidylserine (dihexadecanoyl, n-C16:0)  (cytoplasm)
   Genes: HK20_10370

8. Phosphatidylserine decarboxylase (n-C16:0) (PSD160), EC 4.1.1.65
   H+ + phosphatidylserine (dihexadecanoyl, n-C16:0) -> CO2 + phosphatidylethanolamine (dihexadecanoyl, n-C16:0)  (cytoplasm)
   Genes: HK20_10375

9. Phosphatidylserine syntase (n-C16:1) (PSSA161), EC 2.7.8.8
   CDP-1,2-dihexadec-9-enoylglycerol + L-Serine -> CMP + H+ + phosphatidylserine (dihexadec-9-enoyl, n-C16:1)  (cytoplasm)
   Genes: HK20_10370

10. Phosphatidylserine decarboxylase (n-C16:1) (PSD161), EC 4.1.1.65
   H+ + phosphatidylserine (dihexadec-9-enoyl, n-C16:1) -> CO2 + phosphatidylethanolamine (dihexadec-9enoyl, n-C16:1)  (cytoplasm)
   Genes: HK20_10375

11. Phosphatidylserine syntase (n-C18:0) (PSSA180), EC 2.7.8.8
   CDP-1,2-dioctadecanoylglycerol + L-Serine -> CMP + H+ + phosphatidylserine (dioctadecanoyl, n-C18:0)  (cytoplasm)
   Genes: HK20_10370

12. Phosphatidylserine decarboxylase (n-C18:0) (PSD180), EC 4.1.1.65
   H+ + phosphatidylserine (dioctadecanoyl, n-C18:0) -> CO2 + phosphatidylethanolamine (dioctadecanoyl, n-C18:0)  (cytoplasm)
   Genes: HK20_10375

13. Phosphatidylserine syntase (n-C18:1) (PSSA181), EC 2.7.8.8
   CDP-1,2-dioctadec-11-enoylglycerol + L-Serine -> CMP + H+ + phosphatidylserine (dioctadec-11-enoyl, n-C18:1)  (cytoplasm)
   Genes: HK20_10370

14. Phosphatidylserine decarboxylase (n-C18:1) (PSD181), EC 4.1.1.65
   H+ + phosphatidylserine (dioctadec-11-enoyl, n-C18:1) -> CO2 + phosphatidylethanolamine (dioctadec-11-enoyl, n-C18:1)  (cytoplasm)
   Genes: HK20_10375